# mitotic-spindle organizing protein 1
KEGG ortholog K18633
Symbol: MZT1, GIP1, GIP2

[Functional classification]
* KEGG Orthology (KO) > Brite Hierarchies > Protein families: signaling and cellular processes > Cytoskeleton proteins
* Cytoskeleton proteins > Eukaryotic cytoskeleton proteins > Microtubules > Tubulin-binding proteins > Others

[Genes in model organisms]
* Homo sapiens (human): MZT1
* Mus musculus (house mouse): Mzt1
* Drosophila melanogaster (fruit fly): Mzt1
* Arabidopsis thaliana (thale cress): GIP2, GIP1
* Rattus norvegicus (rat): Mzt1
* Danio rerio (zebrafish): mzt1
* Schizosaccharomyces pombe (fission yeast): mzt1
* Oryza sativa japonica (Japanese rice): 107277991, 4334622

[References]
* Janski N et al. The GCP3-interacting proteins GIP1 and GIP2 are required for gamma-tubulin complex protein localization, spindle integrity, and chromosomal stability. Plant Cell 24:1171-87 (2012) PMID:22427335
